B3GNT6: pathway-derived functional interactions
Reactome functional interaction network. Organism: Homo sapiens.

B3GNT6 acts on [catalysis] MUC1, MUC12, MUC13, MUC15, MUC16, MUC17, MUC19, MUC2, MUC20, MUC21, MUC3A, MUC3B, MUC4, MUC5AC, MUC5B, MUC6, MUC7, MUCL1.